Genes of gossypol pathway enzymes and their expressions
Characterization of gossypol biosynthetic pathway. Xiu Tian, et al. Proc Natl Acad Sci U S A. 2018 Jun 5;115(23):E5410-E5418. PMC6003316, F5

Genes of gossypol pathway enzymes and their expressions. Genes of the enzymes catalyzing the defined steps in MVA and gossypol pathways and their homologs are shown. The expressions are indicated by heatmap, estimated using Cuffdiff by computing the FPKM value (fragments per kilobase of transcript per million reads sequenced) for each transcript. Genes encoding the identified enzymes or showing an expression pattern correlated to gossypol biosynthesis are on the TOP. Dashed arrows indicate unidentified reaction(s). 0Ov, 0-dpa ovule; 25Ov, 25-dpa ovule; 0Sd, 0-h postgermination seed; 5Sd, 5-h postgermination seed; ACAT, acyl CoA-cholesterol acyltransferase; Ca, calyx; DMAPP, dimethylallyl diphosphate; FPS, FPP synthase; HMGR, HMG-CoA reductase; HMGS, 3-hydroxy-3-methylglutaryl-coenzyme-A (HMG-CoA) synthase; IPP, isopentenyl diphosphate; IPPI, IPP isomerase; Lf, leaf; MVK, mevalonate kinase; MVP, phosphomevalonate kinase; Pe, petal; Pi, pistil; PMD, diphosphomevalonate decarboxylase; Rt, root; Sm, stamen; St, stem; To, torus. Distributions of the genes in G. hirsutum genome are indicated by their accession numbers and also shown in the genome atlas (SI Appendix, Fig. S19).

Candidate Homo sapiens genes, from OCR of the figure and alias matching: MVP, KLHL27, MVK
